Organism: Rattus norvegicus
Source: CORUM
Cell line: liver
Purification: coimmunoprecipitation
Reference: PMID 16026327

Subunits (2):
- Nme1 (NME/NM23 nucleoside diphosphate kinase 1): Nucleoside diphosphate kinase A
- Prkaa1 (protein kinase AMP-activated catalytic subunit alpha 1): 5'-AMP-activated protein kinase catalytic subunit alpha-1

Complex: NdpkA-Ampkalpha1 complex
Functions: protein binding; cytoplasm
